Signalling family: Signaling by Apolipoprotein
Organism: Homo sapiens
Source: CellPhoneDB v5

Ligand -> receptor pairs (+ joins subunits):
1. APOA1 -> AMN+CUBN (ligand-receptor)
2. APOA1 -> ABCA1 (ligand-receptor)
3. APOA1 -> TREM2+TYROBP (ligand-receptor; PMID 27477018)
4. APOE -> TREM2+TYROBP (ligand-receptor; PMID 27477015)
5. APOA2 -> TREM2+TYROBP (ligand-receptor; PMID 27477017)
6. APOB -> APOBR (ligand-receptor)
7. APOB -> TREM2+TYROBP (ligand-receptor; PMID 27477016)

Ligand-side genes: APOA1 (Apolipoprotein A-I); APOA2 (Apolipoprotein A-II); APOB (Apolipoprotein B-100); APOE (Apolipoprotein E)
Receptor genes: ABCA1 (Phospholipid-transporting ATPase ABCA1); AMN (Protein amnionless); APOBR (Apolipoprotein B receptor); CUBN (Cubilin); TREM2 (Triggering receptor expressed on myeloid cells 2); TYROBP (TYRO protein tyrosine kinase-binding protein)